# MMUT deficiency
KEGG variant 4594v1, Homo sapiens
Type: Loss of function
Gene: MMUT  methylmalonyl-CoA mutase, mitochondrial precursor

Variations
* mutations; OmimVar: 609058

Networks
* Valine, leucine and isoleucine degradation (nt06024)
* Cobalamin transport and metabolism (nt06538)

Diseases
* Methylmalonic aciduria (H00174)

References
* Jansen R and Ledley FD. Heterozygous mutations at the mut locus in fibroblasts with mut0 methylmalonic acidemia identified by polymerase-chain-reaction cDNA cloning. Am J Hum Genet 47:808-14 (1990) PMID:1977311
